Curated chemical-gene interactions, Comparative Toxicogenomics Database
Organism: Salmo salar

Effects on cell and tissue processes:
- [Dichlorodiphenyl Dichloroethylene affects lipid metabolic process] which results in increased abundance of the compound, in Hepatocytes, Cells, Cultured (PMID 29148584)

Compound: 1-eicosapentaenoylglycerol (MeSH C588285)
